Reactions and enzymes of one metabolic pathway
- glycerophosphodiester phosphodiesterase (EC 3.1.4.46) [Escherichia coli K-12 glpQ, ugpQ; Arabidopsis thaliana GDPD1, GDPD2, GDPD3, GDPD4, GDPD5, GDPD6, GDPDL1, GDPDL3, GDPDL4, GDPDL5, GDPDL6, GDPDL7; Bacillus subtilis subsp. subtilis str. 168 glpQ, yhdW]: a glycerophosphodiester + H2O = a primary alcohol + sn-glycerol 3-phosphate
   note: natural substrates
   ids: KEGG R00857; MetaCyc GLYCPDIESTER-RXN; BRENDA BR48167
- glycerol-3-phosphate dehydrogenase (EC 1.1.5.3) [Homo sapiens GPD2; Mus musculus Gpd2; Saccharomyces cerevisiae S288C GUT2; Escherichia coli K-12 glpA, glpB, glpD; Arabidopsis thaliana SDP6; Bacillus subtilis subsp. subtilis str. 168 glpD]: electron-transfer quinone + sn-glycerol 3-phosphate = electron-transfer quinol + glycerone phosphate
   note: natural substrates
   ids: MetaCyc RXN-15745
Gene names in square brackets are Swiss-Prot proteins with that EC number.

Pathway: glycerophosphodiester degradation (MetaCyc pathway; reactions matched in BKMS-react)